MNXR202515: reaction in the MetaNetX namespace

Reaction: reduced [NADPH--hemoprotein reductase] (MNXM1090405) + O2 (MNXM735438) + decan-1-ol (MNXM8520) = oxidized [NADPH--hemoprotein reductase] (MNXM1090406) + 1,7-decanediol (MNXM1379546) + H2O (WATER)
Not balanced or not checked.
Compounds:
- reduced [NADPH--hemoprotein reductase] (MNXM1090405; rheaG:11964)
- O2 (MNXM735438; chebi:15379), O2, charge 0, SMILES O=O
- decan-1-ol (MNXM8520; chebi:28903), C10H22O, charge 0, SMILES CCCCCCCCCCO
- oxidized [NADPH--hemoprotein reductase] (MNXM1090406; rheaG:11965)
- 1,7-decanediol (MNXM1379546; chebi:195438), C10H22O2, charge 0, SMILES CCCC(O)CCCCCCO
- H2O (WATER; mnx:WATER), H2O, charge 0, SMILES [H]O[H]

The same reaction in each source database:
- Rhea 76775: decan-1-ol + reduced [NADPH--hemoprotein reductase] + O2 = 1,7-decanediol + oxidized [NADPH--hemoprotein reductase] + H2O + H(+)
